TRNA-queuosine biosynthesis in Actinobacillus pleuropneumoniae serotype 3 (strain JL03)

Class: tRNA modification

Member: S-adenosylmethionine:tRNA ribosyltransferase-isomerase, gene queA (APJL_0767), UniProt B0BP45, EC 2.4.99.17
  7-aminomethyl-7-carbaguanosine(34) in tRNA + S-adenosyl-L-methionine = epoxyqueuosine(34) in tRNA + adenine + L-methionine + 2 H(+) [RHEA:32155]
  Location: Cytoplasm
  Function: Transfers and isomerizes the ribose moiety from AdoMet to the 7-aminomethyl group of 7-deazaguanine (preQ1-tRNA) to give epoxyqueuosine (oQ-tRNA).
  Evidence for the pathway: by sequence model
Member: NADPH-dependent 7-cyano-7-deazaguanine reductase, gene queF (APJL_0854), UniProt B0BPC7, EC 1.7.1.13
  7-aminomethyl-7-carbaguanine + 2 NADP(+) = 7-cyano-7-carbaguanine + 2 NADPH + 3 H(+) [RHEA:13409]
  Location: Cytoplasm
  Function: Catalyzes the NADPH-dependent reduction of 7-cyano-7-deazaguanine (preQ0) to 7-aminomethyl-7-deazaguanine (preQ1).
  Evidence for the pathway: by sequence model
Member: Queuine tRNA-ribosyltransferase, gene tgt (APJL_0723), UniProt B0BP03, EC 2.4.2.29
  7-aminomethyl-7-carbaguanine + guanosine(34) in tRNA = 7-aminomethyl-7-carbaguanosine(34) in tRNA + guanine [RHEA:24104]
  Cofactors: Zn(2+)
  Evidence for the pathway: by sequence model
